HERV-K_7p22.1 provirus ancestral Pol protein (gene ERVK6, UniProt Q9BXR3, HMDBP11888); also called HERV-K(C7) Pol protein, HERV-K(HML-2.HOM) Pol protein, HERV-K108 Pol protein

Organism: Homo sapiens
EC: 2.7.7.49, 3.1.26.4
Specific function: Early post-infection, the reverse transcriptase converts the viral RNA genome into double-stranded viral DNA. The RNase H domain of the reverse transcriptase performs two functions. It degrades the RNA template and specifically removes the RNA primer from the RNA/DNA hybrid. Following nuclear import, the integrase catalyzes the insertion of the linear, double-stranded viral DNA into the host cell chromosome. Endogenous Pol proteins may have kept, lost or modified their original function during evolution.

Reactions
Deoxynucleoside triphosphate + DNA(n) = Pyrophosphate + DNA(n + 1) (experimental data)

Associated metabolites
Pyrophosphate

Gene Ontology
Biological process: RNA-dependent DNA replication; DNA integration; nucleic acid phosphodiester bond hydrolysis; DNA recombination
Molecular function: DNA binding; ribonuclease H activity; RNA-directed DNA polymerase activity; RNA binding; zinc ion binding; metal ion binding